Reaction: testosterone (MNXM1363892) + [Reduced NADPH---hemoprotein reductase] (MNXM728239) + O2 (MNXM735438) = [Oxidized NADPH---hemoprotein reductase] (MNXM729103) + 7alpha -hydroxytestosterone (MNXM739509) + H2O (WATER)
Not balanced or not checked.
Compounds:
- testosterone (MNXM1363892; chebi:17347), C19H28O2, charge 0, SMILES C[C@]12CC[C@H]3[C@@H](CCC4=CC(=O)CC[C@@]43C)[C@@H]1CC[C@@H]2O
- [Reduced NADPH---hemoprotein reductase] (MNXM728239; keggC:C03024)
- O2 (MNXM735438; chebi:15379), O2, charge 0, SMILES O=O
- [Oxidized NADPH---hemoprotein reductase] (MNXM729103; keggC:C03161)
- 7alpha -hydroxytestosterone (MNXM739509; chebi:2295), C19H28O3, charge 0, SMILES C[C@]12CC[C@H]3[C@@H]([C@H](O)CC4=CC(=O)CC[C@@]43C)[C@@H]1CC[C@@H]2O
- H2O (WATER; mnx:WATER), H2O, charge 0, SMILES [H]O[H]

The same reaction in each source database:
- KEGG: Testosterone + [Reduced NADPH---hemoprotein reductase] + Oxygen <=> 7alpha-Hydroxytestosterone + [Oxidized NADPH---hemoprotein reductase] + H2O

Names: testosterone,NADPH---hemoprotein reductase:oxygen oxidoreductase (7alpha-hydroxylating); unspecific monooxygenase
EC numbers: 1.14.14.1 (unspecific monooxygenase)
Source identifiers: KEGG R02503
MetaNetX MNXR147680
